Category: fgr
Organism: Homo sapiens
Source: HPMR, functional category of intercellular communication
Parent category: receptor

Members (5):
1. FGFR1, FGFR2, FGFR3, FGFR4, FGFRL1